EC 3.5.1.124: protein deglycase

Other names: glyoxylase III
Class: Hydrolases (EC 3.-.-.-) > Acting on carbon-nitrogen bonds, other than peptide bonds (EC 3.5.-.-) > In linear amides (EC 3.5.1.-)
Reaction catalysed:
- N(omega)-(1-hydroxy-2-oxopropyl)-L-arginyl-[protein] + H2O = lactate + L-arginyl-[protein] + H(+)
- N(6)-(1-hydroxy-2-oxopropyl)-L-lysyl-[protein] + H2O = lactate + L-lysyl-[protein] + H(+)
- S-(1-hydroxy-2-oxopropyl)-L-cysteinyl-[protein] + H2O = lactate + L-cysteinyl-[protein] + H(+)
Rhea reactions: N(omega)-(1-hydroxy-2-oxopropyl)-L-arginyl-[protein] + H2O = lactate + L-arginyl-[protein] + H(+) (RHEA:49548); N(6)-(1-hydroxy-2-oxopropyl)-L-lysyl-[protein] + H2O = lactate + L-lysyl-[protein] + H(+) (RHEA:49552); S-(1-hydroxy-2-oxopropyl)-L-cysteinyl-[protein] + H2O = lactate + L-cysteinyl-[protein] + H(+) (RHEA:49556); N(omega)-(1-hydroxy-2-oxoethyl)-L-arginyl-[protein] + H2O = L-arginyl-[protein] + glycolate + H(+) (RHEA:57188); N(6)-(1-hydroxy-2-oxoethyl)-L-lysyl-[protein] + H2O = glycolate + L-lysyl-[protein] + H(+) (RHEA:57192); S-(1-hydroxy-2-oxoethyl)-L-cysteinyl-[protein] + H2O = glycolate + L-cysteinyl-[protein] + H(+) (RHEA:57196)
Comments:
- The enzyme, previously thought to be a glyoxalase, acts on glycated L-arginine, L-lysine, and L-cysteine residues within proteins that have been attacked and modified by glyoxal or 2-oxopropanal.
- The attack forms hemithioacetal in the case of cysteines and aminocarbinols in the case of arginines and lysines.
- The enzyme repairs the amino acids, releasing glycolate or lactate (70-80% (S)-lactate and 20-30% (R)-lactate), depending on whether the attacking agent was glyoxal or 2-oxopropanal, respectively.

Swiss-Prot proteins (56 in 54 organisms):
- Bos taurus (Bovine): PARK7 (Q5E946)
- Chlorocebus aethiops (Green monkey) (Cercopithecus aethiops): PARK7 (Q95LI9)
- Danio rerio (Zebrafish) (Brachydanio rerio): park7 (Q5XJ36)
- Escherichia coli (strain 55989 / EAEC): hchA (B7L8Y4)
- Escherichia coli (strain ATCC 8739 / DSM 1576 / NBRC 3972 / NCIMB 8545 / WDCM 00012 / Crooks): hchA (B1IZU5)
- Escherichia coli (strain K12 / DH10B): hchA (B1X6B7)
- Escherichia coli (strain K12 / MC4100 / BW2952): hchA (C4ZQN7)
- Escherichia coli (strain K12): hchA (P31658), yajL (Q46948), yhbO (P45470)
- Escherichia coli (strain SE11): hchA (B6I112)
- Escherichia coli (strain SMS-3-5 / SECEC): hchA (B1LQP2)
- Escherichia coli (strain UTI89 / UPEC): hchA (Q1RAH5)
- Escherichia coli O139:H28 (strain E24377A / ETEC): hchA (A7ZN88)
- Escherichia coli O157:H7: hchA (Q8XB78)
- Escherichia coli O157:H7 (strain EC4115 / EHEC): hchA (B5YSJ3)
- Escherichia coli O17:K52:H18 (strain UMN026 / ExPEC): hchA (B7NBV8)
- Escherichia coli O1:K1 / APEC: hchA (A1ACB2)
- Escherichia coli O45:K1 (strain S88 / ExPEC): hchA (B7MCM0)
- Escherichia coli O6:H1 (strain CFT073 / ATCC 700928 / UPEC): hchA (P59331)
- Escherichia coli O6:K15:H31 (strain 536 / UPEC): hchA (Q0TGM8)
- Escherichia coli O7:K1 (strain IAI39 / ExPEC): hchA (B7NRB5)
- Escherichia coli O8 (strain IAI1): hchA (B7M3A5)
- Escherichia coli O81 (strain ED1a): hchA (B7MWF3)
- Escherichia coli O9:H4 (strain HS): hchA (A8A1G6)
- Gallus gallus (Chicken): PARK7 (Q8UW59)
- Homo sapiens (Human): PARK7 (Q99497)
- Mesocricetus auratus (Golden hamster): PARK7 (Q7TQ35)
- Mus musculus (Mouse): Park7 (Q99LX0)
- Pseudomonas aeruginosa (strain ATCC 15692 / DSM 22644 / CIP 104116 / JCM 14847 / LMG 12228 / 1C / PRS 101 / PAO1): hchA (Q9I4K0)
- Pseudomonas aeruginosa (strain LESB58): hchA (B7UX51)
- Pseudomonas aeruginosa (strain UCBPP-PA14): hchA (Q02IV5)
- Pyrococcus abyssi (strain GE5 / Orsay): PYRAB04690 (Q9V1F8)
- Pyrococcus furiosus (strain ATCC 43587 / DSM 3638 / JCM 8422 / Vc1): pfpI (Q51732)
- Pyrococcus horikoshii (strain ATCC 700860 / DSM 12428 / JCM 9974 / NBRC 100139 / OT-3): PH1704 (O59413)
- Rattus norvegicus (Rat): Park7 (O88767)
- Salmonella typhimurium (strain LT2 / SGSC1412 / ATCC 700720): yajL (P55880)
- Shigella boydii serotype 18 (strain CDC 3083-94 / BS512): hchA (B2TWL8)
- Shigella flexneri: hchA (P59332)
- Shigella flexneri serotype 5b (strain 8401): hchA (Q0T3G3)
- Shigella sonnei (strain Ss046): hchA (Q3Z0M5)
- Staphylococcus aureus (strain COL): hchA (Q5HIC4)
- Staphylococcus aureus (strain JH1): hchA (A6TZ28)
- Staphylococcus aureus (strain JH9): hchA (A5IQA5)
- Staphylococcus aureus (strain MRSA252): hchA (Q6GJB7)
- Staphylococcus aureus (strain MSSA476): hchA (Q6GBT6)
- Staphylococcus aureus (strain MW2): hchA (Q8NXY2)
- Staphylococcus aureus (strain Mu3 / ATCC 700698): hchA (A7WYY0)
- Staphylococcus aureus (strain Mu50 / ATCC 700699): hchA (P64312)
- Staphylococcus aureus (strain N315): hchA (P64313)
- Staphylococcus aureus (strain NCTC 8325 / PS 47): hchA (Q2G0M7)
- Staphylococcus aureus (strain Newman): hchA (A6QEK3)
- Staphylococcus aureus (strain USA300 / TCH1516): hchA (A8YZP8)
- Staphylococcus aureus (strain USA300): hchA (Q2FJ89)
- Staphylococcus aureus (strain bovine RF122 / ET3-1): hchA (Q2YSB0)
- Thermococcus kodakarensis (strain ATCC BAA-918 / JCM 12380 / KOD1) (Pyrococcus kodakaraensis (strain KOD1)): TK1284 (Q5JGM7)
